Pathway figure: Inactivated Wnt pathway
Paper: Understanding and Targeting the Wnt/β-Catenin Signaling Pathway in Chronic Leukemia. S. Thanendrarajan, et al. Leuk Res Treatment. 2011;2011:329572. PMC3504253, F1
Candidate Homo sapiens genes, from OCR of the figure and alias matching: APC, LRP6, LRP5

Caption: The inactivated Wnt pathway. Fzd: frizzled receptor, LPR5/LPR5: lipoprotein receptor-related protein 5/6, CKIα: casein kinase I alpha; GSK3β: glycogen synthase kinase 3 beta, β-TrCP: β-transducin repeat-containing protein, DNA: deoxyribonucleic acid, TCF: T-cell factor, and LEF: lymphoid enhancer factor.
